MNXR186841: reaction in the MetaNetX namespace

Reaction: H(+) + N-Terminal amino acid + L-glutamate = Proteins-with-N-Terminal-L-Glutamate + H2O
Mass and charge balanced.
Compounds:
- H(+) (MNXM1; mnx:PROTON), H, charge 1, SMILES [H+]
- N-Terminal amino acid (MNXM729030; keggC:C01076), C2H3NO*2, charge 0, SMILES [*]C(=O)[C@H]([*])N
- L-glutamate (MNXM741173; chebi:29985), C5H8NO4, charge -1, SMILES [NH3+][C@@H](CCC(=O)[O-])C(=O)[O-]
- Proteins-with-N-Terminal-L-Glutamate (MNXM744302; seedM:cpd36829), C7H10N2O4*2, charge 0, SMILES [*]C(=O)[C@H]([*])NC(=O)[C@@H]([NH3+])CCC(=O)[O-]
- H2O (WATER; mnx:WATER), H2O, charge 0, SMILES [H]O[H]

The same reaction in each source database:
- ModelSEED rxn46376: H2O + Proteins-with-N-Terminal-L-Glutamate = L-Glutamate + N-Terminal amino acid
